Organism: Homo sapiens
Source: CORUM
Cell line: HeLa S3 cells
Purification: far western blotting
Reference: PMID 16387653

Subunits (14):
- ACTL6A (actin like 6A): Actin-like protein 6A
- BRD8 (bromodomain containing 8): Bromodomain-containing protein 8
- DMAP1 (DNA methyltransferase 1 associated protein 1): DNA methyltransferase 1-associated protein 1
- EP400 (E1A binding protein p400): E1A-binding protein p400
- EPC1 (enhancer of polycomb 1): Enhancer of polycomb homolog 1
- EPC2 (enhancer of polycomb 2): Enhancer of polycomb homolog 2
- ING3 (inhibitor of growth family member 3): Inhibitor of growth protein 3
- KAT5 (lysine acetyltransferase 5): Histone acetyltransferase KAT5
- MEAF6 (MYST/Esa1 associated factor 6): Chromatin modification-related protein MEAF6
- MORF4L1 (mortality factor 4 like 1): Mortality factor 4-like protein 1
- RUVBL1 (RuvB like AAA ATPase 1): RuvB-like 1
- RUVBL2 (RuvB like AAA ATPase 2): RuvB-like 2
- TRRAP (transformation/transcription domain associated protein): Transformation/transcription domain-associated protein
- YEATS4 (YEATS domain containing 4): YEATS domain-containing protein 4

Complex: NuA4/Tip60 HAT complex
Human INGs could be divided in three groups, ING1/2, ING3, and ING4/5, suggesting three distinct types of association to protein complexes. The majority of ING3 is associated with the hNuA4/Tip60 HAT complex An actin component which was not exactly defined was also found.
Synonyms: ING3-TIP60 complex
Functions: mitotic cell cycle; DNA binding; nucleus; DNA topological change; DNA repair; apoptotic process; chromosome organization; regulation of cell cycle
